An enzyme

[Reaction]
  4,4'-diapolycopene + 4 reduced acceptor + 4 O2 = 4,4'-diapolycopenedial + 4 acceptor + 6 H2O

[Reactions in KEGG]
  4,4'-Diaponeurosporene + 2 Reduced acceptor + 2 Oxygen <=> 4,4'-Diaponeurosporen-4-al + 2 Acceptor + 3 H2O (R09727)
  4,4'-Diapolycopene + 4 Reduced acceptor + 4 Oxygen <=> 4,4'-Diapolycopenedial + 4 Acceptor + 6 H2O (R09671)

[Substrates]
  4,4'-diapolycopene; reduced acceptor; O2

[Products]
  4,4'-diapolycopenedial; acceptor; H2O

[Pathways]
  Carotenoid biosynthesis (map00906)
  Metabolic pathways (map01100)
  Biosynthesis of secondary metabolites (map01110)

This enzyme is diapolycopene oxygenase.
EC 1.14.99.44
Class: Oxidoreductases > Acting on paired donors, with incorporation or reduction of molecular oxygen > Miscellaneous
Systematic name: 4,4'-diapolycopene,AH2:oxygen oxidoreductase (4,4'-hydroxylating)
Also called: crtP (ambiguous)

[Comment]
  Little activity with neurosporene or lycopene. Involved in the biosynthesis of C30 carotenoids such as staphyloxanthin. The enzyme oxidizes each methyl group to the hydroxymethyl and then a dihydroxymethyl group, followed by the spontaneous loss of water to give an aldehyde group.

[Orthologs]
  diapolycopene oxygenase (crtP, K10210)

[History]
  EC 1.14.99.44 created 2011

[References]
  Mijts BN et al. Identification of a carotenoid oxygenase synthesizing acyclic xanthophylls: combinatorial biosynthesis and directed evolution. Chem Biol 12:453-60 (2005) PMID:15850982
  Tao L et al. Novel carotenoid oxidase involved in biosynthesis of 4,4'-diapolycopene dialdehyde. Appl Environ Microbiol 71:3294-301 (2005) PMID:15933032
